Subunit: CTDSP1
Organism: Homo sapiens

Complexes listed under this subunit:
REST x2, CTDSP1 x2 [PDB; PDB:6du3]
NLI/Lmx1.1/Isl1: ISL1, LMX1A, CTDSP1 [SIGNOR]
HT_SC_Cluster138: CTDSP2, CTDSPL, CTDSPL2, CDCA3, CTDSP1 [Compleat]
CTDSP1 x2 [PDB; PDB:3pgl, PDB:4yh1, PDB:3l0y, PDB:3l0b, PDB:4ygy, PDB:3l0c]